ModelSEED model template for core metabolism, version 6. Each reaction is followed by the functional roles that bring it into a model.

H2O + PPi => 2 Phosphate + H+ (rxn00001; conditional)
  requires: Inorganic pyrophospatase PpaX OR Manganese-dependent inorganic pyrophosphatase (EC 3.6.1.1) OR Inorganic pyrophosphatase (EC 3.6.1.1) OR Inorganic pyrophosphatase OR Pyrophosphatase PpaX (EC 3.6.1.1)
D-glucose-6-phosphate <=> D-fructose-6-phosphate (rxn00558; conditional)
  requires: Glucose-6-phosphate isomerase, archaeal II (EC 5.3.1.9) OR Glucose-6-phosphate isomerase (EC 5.3.1.9) OR Glucose-6-phosphate isomerase, archaeal (EC 5.3.1.9) OR Distant homology with glucose-6-phosphate isomerase, archaeal
ATP + Sedoheptulose7-phosphate => ADP + H+ + Sedoheptulose 1,7-bisphosphate (rxn01343; conditional)
  requires: 6-phosphofructokinase (EC 2.7.1.11)
L-Lactate + Ubiquinone-8 => Pyruvate + Ubiquinol-8 (rxn08792; conditional)
  requires: L-lactate dehydrogenase (EC 1.1.1.27) OR L-lactate dehydrogenase
L-Lactate + Menaquinone 8 => Pyruvate + Menaquinol 8 (rxn08793; conditional)
  requires: L-lactate dehydrogenase (EC 1.1.1.27) OR L-lactate dehydrogenase
Fumarate + Menaquinol 8 <=> Succinate + Menaquinone 8 (rxn08527; conditional)
  requires: (Succinate dehydrogenase hydrophobic membrane anchor protein AND Succinate dehydrogenase iron-sulfur protein (EC 1.3.99.1) AND Succinate dehydrogenase cytochrome b-556 subunit AND Succinate dehydrogenase cytochrome b558 subunit AND Succinate dehydrogenase flavoprotein subunit (EC 1.3.99.1)) OR (Fumarate reductase subunit C AND Fumarate reductase flavoprotein subunit (EC 1.3.99.1) AND Fumarate reductase subunit D)
Succinate + Ubiquinone-8 => Fumarate + Ubiquinol-8 (rxn09272; conditional)
  requires: (Succinate dehydrogenase cytochrome b-556 subunit AND Succinate dehydrogenase hydrophobic membrane anchor protein AND Succinate dehydrogenase cytochrome b558 subunit AND Succinate dehydrogenase cytochrome b subunit AND Succinate dehydrogenase iron-sulfur protein (EC 1.3.99.1) AND Succinate dehydrogenase iron-sulfur protein (EC 1.3.5.1) AND Succinate dehydrogenase flavoprotein subunit (EC 1.3.5.1) AND Succinate dehydrogenase flavoprotein subunit (EC 1.3.99.1)) OR (Fumarate reductase flavoprotein subunit (EC 1.3.99.1) AND Fumarate reductase subunit D AND Fumarate reductase subunit C AND Fumarate reductase iron-sulfur protein (EC 1.3.5.4) AND Fumarate reductase flavoprotein subunit (EC 1.3.5.4)) OR succinate dehydrogenase, membrane subunit, putative OR Putative succinate dehydrogenase subunit
Fumarate + 2-Demethylmenaquinol 8 <=> Succinate + 2-Demethylmenaquinone 8 (rxn08528; conditional)
  requires: (Succinate dehydrogenase hydrophobic membrane anchor protein AND Succinate dehydrogenase iron-sulfur protein (EC 1.3.99.1) AND Succinate dehydrogenase cytochrome b-556 subunit AND Succinate dehydrogenase cytochrome b558 subunit AND Succinate dehydrogenase flavoprotein subunit (EC 1.3.99.1)) OR (Fumarate reductase subunit C AND Fumarate reductase flavoprotein subunit (EC 1.3.99.1) AND Fumarate reductase subunit D)
FADH2 + Ubiquinone-8 => FAD + H+ + Ubiquinol-8 (rxn10126; conditional)
  requires: Succinate dehydrogenase hydrophobic membrane anchor protein AND Succinate dehydrogenase iron-sulfur protein (EC 1.3.99.1) AND Succinate dehydrogenase cytochrome b-556 subunit AND Succinate dehydrogenase cytochrome b558 subunit AND Succinate dehydrogenase flavoprotein subunit (EC 1.3.99.1)
H+ [cytosol] + Na+ [extracellular] <=> H+ [extracellular] + Na+ [cytosol] (rxn05209; conditional)
  requires: Na(+) H(+) antiporter subunit G (TC 2.A.63.1.3) OR sodium/hydrogen exchanger family protein OR Na(+) H(+) antiporter subunit F (TC 2.A.63.1.3) OR Na(+) H(+) antiporter subunit A (TC 2.A.63.1.3) OR Na(+) H(+) antiporter subunit B (TC 2.A.63.1.3) OR NA+/H+ antiporter NapA OR Na+/H+ antiporter NhaA type OR Na(+) H(+) antiporter subunit C (TC 2.A.63.1.3) OR Na+/H+ antiporter OR Na(+) H(+) antiporter subunit D (TC 2.A.63.1.3) OR Na(+) H(+) antiporter subunit E (TC 2.A.63.1.3) OR Na+/H+ antiporter NhaP OR Na+/H+ antiporter NhaA OR Na+/H+ antiporter NhaD and related arsenite permeases OR NhaP-type Na+/H+ or K+/H+ antiporter OR Na+/H+ antiporter, CPA1 family OR probable Na+/H+ antiporter, CPA1 family OR sodium/proton antiporter OR plasma membrane sodium ion/proton antiporter Sod2 OR Na+/H+ antiporter family protein OR Na+/H+ antiporter Nhas3 OR Na+/H+-exchanging protein (Na+/H+ antiporter) OR probable Na/H+ antiporter OR Na(+) H(+) antiporter subunit G (TC 2.A.63.1.2) OR Multisubunit Na+/H+ antiporter, MnhC subunit OR Na+/H+ antiporter precursor OR NapA-2 Na+/H+ antiporter OR Na(+) H(+) antiporter subunit D (TC 2.A.63.1.2) OR Multisubunit-sodium/proton-antiporter-like complex, protein F OR Multisubunit-sodium/proton-antiporter-like complex, protein X OR Na+/H+ antiporter subunit OR putative Na+/H+ antiporter subunit OR Na(+) H(+) antiporter subunit E (TC 2.A.63.1.2) OR Na+/H+ antiporter, ortholog YQKI B.subtilis OR Na(+) H(+) antiporter subunit F (TC 2.A.63.1.2) OR Na+ or Li+/H+ antiporter NhaB OR Inner membrane protein YrbG, predicted calcium/sodium:proton antiporter OR Multisubunit-sodium/proton-antiporter-like complex, protein D OR Na(+) H(+) antiporter subunit B (TC 2.A.63.1.2) OR NA+/H+ antiporter (napA), putative OR Multisubunit-sodium/proton-antiporter-like complex, protein B OR Multisubunit-sodium/proton-antiporter-like complex, protein C OR Putative multicomponent Na+:H+ antiporter subunit B OR Na(+) H(+) antiporter subunit C (TC 2.A.63.1.2) OR COG1757: Na+/H+ antiporter OR Na+/H+ antiporter involved in sodium and potassium efflux through the plasma membrane OR Putative multicomponent Na+:H+ antiporter subunit C OR Multisubunit-sodium/proton-antiporter-like complex, protein E OR Na+/H+ antiporter NhaD and related arsenite permeases-like OR NhaC, Na+/H+ antiporter OR Na+/H+ antiporter NhaC OR multisubunit Na+/H+ antiporter, MnhB subunit OR Multisubunit Na+/H+ antiporter, MnhF subunit OR Na+/H+ antiporter NhaB OR Na+/H+ antiporter NhaD type OR Na+/H+ antiporter MnhB subunit-related protein OR Na(+) H(+) antiporter subunit A (TC 2.A.63.1.2) OR Na+/H+ antiporter NapA-like protein OR Na+/H+ antiporter cdu2 OR Multisubunit-sodium/proton-antiporter-like complex, protein G OR NhaP-type Na+/H+ and K+/H+ antiporters OR Na+/H+ antiporter-like protein OR NhaP-type Na+/H+ and K+/H+ antiporter OR Na+/H+ antiporter, putative OR putative Na+/H+ antiporter OR putative sodium/proton antiporter OR Na+/H+ antiporter, NhaP family OR probable sodium/proton antiporter
Phosphate [extracellular] + 3 Na+ [extracellular] => Phosphate [cytosol] + 3 Na+ [cytosol] (rxn05313; conditional)
  requires: Sodium-dependent phosphate transporter
D-Glucose [extracellular] + H+ [extracellular] => D-Glucose [cytosol] + H+ [cytosol] (rxn05573; conditional)
  requires: Glucose/mannose:H+ symporter GlcP OR Homolog of fucose/glucose/galactose permeases OR Glucose:proton symporter GlcU

Name of this pathway: Experimental Subsystems